Organism: Mus musculus

Receptors in cell-cell communication lists:
Itgb1 (Integrin beta-1): listed by OmniPath ligrecextra; PMID 32196115

Ligand: E9Q9Z9